17alpha,21-dihydroxypregnenolone:oxygen oxidoreductase (11-hydroxylating)
KEGG reaction R04850

[Equation]
17alpha,21-Dihydroxypregnenolone + 2 Reduced ferredoxin + Oxygen + 2 H+ <=> 11beta,17alpha,21-Trihydroxypregnenolone + 2 Oxidized ferredoxin + H2O

[Compounds]
  H2O (C00001, H2O)
  Oxygen (C00007, O2)
  H+ (C00080, H)
  Reduced ferredoxin (C00138)
  Oxidized ferredoxin (C00139)
  17alpha,21-Dihydroxypregnenolone (C05487, C21H32O4)
  11beta,17alpha,21-Trihydroxypregnenolone (C05489, C21H32O5)

[Substrate-product pairs]
  17alpha,21-Dihydroxypregnenolone / 11beta,17alpha,21-Trihydroxypregnenolone (RC00661)

[Pathways]
  Steroid hormone biosynthesis (map00140)

[Enzymes]
  1.99.1.8 Deleted entry (EC 1.14.15.4)

[Orthologs]
  steroid 11beta-monooxygenase (CYP11B1, K00497): human CYP11B1
  steroid 11beta-monooxygenase / corticosterone 18-monooxygenase (CYP11B2, K07433): human CYP11B2

[Comment]
  Oxidized ferredoxin is reduced by NADPH (see R01195)
